MNXR154798: Metabolism (Formation/Degradation) of AspHisPro

Reaction: L-histidine + L-proline + L-aspartate = Aspartyl-Histidyl-Proline + 2 H2O
Mass and charge balanced.
Compounds:
- L-histidine (MNXM1107769; chebi:57595), C6H9N3O2, charge 0, SMILES [NH3+][C@@H](CC1=CNC=N1)C(=O)[O-]
- L-proline (MNXM114; chebi:60039), C5H9NO2, charge 0, SMILES O=C([O-])[C@@H]1CCC[NH2+]1
- L-aspartate (MNXM1364497; chebi:29991), C4H6NO4, charge -1, SMILES [NH3+][C@@H](CC(=O)[O-])C(=O)[O-]
- Aspartyl-Histidyl-Proline (MNXM744652; biggM:asphispro), C15H20N5O6, charge -1, SMILES [NH3+][C@H](CC(=O)[O-])C(=O)N[C@@H](CC1=CNC=N1)C(=O)N1CCC[C@H]1C(=O)[O-]
- H2O (WATER; mnx:WATER), H2O, charge 0, SMILES [H]O[H]

The same reaction in each source database:
- BiGG ASPHISPROr (Metabolism (Formation/Degradation) of AspHisPro): L-Aspartate + L-Histidine + L-Proline = 2 H2O H2O + Aspartyl-Histidyl-Proline
- VMH ASPHISPROr: 2 Water + Aspartyl-Histidyl-Proline => L-aspartate + L-histidine + L-proline
